Organism: Saccharolobus solfataricus (strain ATCC 35092 / DSM 1617 / JCM 11322 / P2) (Sulfolobus solfataricus)

Sub-pathway: glycine from L-serine
Step 1 of 1: Serine hydroxymethyltransferase, gene glyA (SSO0530), UniProt Q9UWT5, EC 2.1.2.-
  5,10-methylenetetrahydrosulfopterin + glycine + H2O = tetrahydrosulfopterin + L-serine [RHEA:56608]
  Cofactors: pyridoxal 5'-phosphate
  Regulation: Is completely inhibited by addition of NaCNBH(3) in vitro; this reagent is a known inhibitor of PLP enzymes, that reduces the internal aldimine of PLP to the catalytically inactive and stable secondary amine. Is also inhibited by L-cysteine, which forms a thiazolidine complex with the active site PLP.
  Location: Cytoplasm
  Evidence for the pathway: by sequence model

Pathway: glycine biosynthesis (amino-acid biosynthesis) in Saccharolobus solfataricus (strain ATCC 35092 / DSM 1617 / JCM 11322 / P2) (Sulfolobus solfataricus).
